L-lysine biosynthesis via DAP pathway in Methanoculleus marisnigri (strain ATCC 35101 / DSM 1498 / JR1)

Class: Amino-acid biosynthesis

Sub-pathway: (S)-tetrahydrodipicolinate from L-aspartate
Step 3 of 4: 4-hydroxy-tetrahydrodipicolinate synthase, gene dapA (Memar_1458), UniProt A3CVI7, EC 4.3.3.7
  L-aspartate 4-semialdehyde + pyruvate = (2S,4S)-4-hydroxy-2,3,4,5-tetrahydrodipicolinate + H2O + H(+) [RHEA:34171]
  Location: Cytoplasm
  Function: Catalyzes the condensation of (S)-aspartate-beta-semialdehyde [(S)-ASA] and pyruvate to 4-hydroxy-tetrahydrodipicolinate (HTPA).
  Evidence for the pathway: by sequence model
Step 4 of 4: 4-hydroxy-tetrahydrodipicolinate reductase, gene dapB (Memar_1457), UniProt A3CVI6, EC 1.17.1.8
  (S)-2,3,4,5-tetrahydrodipicolinate + NAD(+) + H2O = (2S,4S)-4-hydroxy-2,3,4,5-tetrahydrodipicolinate + NADH + H(+) [RHEA:35323]
  (S)-2,3,4,5-tetrahydrodipicolinate + NADP(+) + H2O = (2S,4S)-4-hydroxy-2,3,4,5-tetrahydrodipicolinate + NADPH + H(+) [RHEA:35331]
  Location: Cytoplasm
  Evidence for the pathway: by sequence model
